iRM23NL: Genome-scale metabolic model of Rothia mucilaginosa DSM20746 (BioModels MODEL2310240001): Aminobenzoate degradation
Organism: Rothia mucilaginosa ATCC 25296
1 reaction.

1. Benzoate CoA ligase (BCOALIG), EC 6.2.1.25
   ATP + Benzoate + Coenzyme A + 4 H+ => AMP + Benzoyl-CoA + Diphosphate  (cytosol)